Text mining of the figure suggests these Homo sapiens genes: FAS, TNF, TRADD, NF1, TRAF2, DAXX, TAB2, FLNA, NLK, TRO, ELK1, MAX

Caption: MAPK signaling pathway map.
Paper: Proprietary Medicines Containing Bupleurum chinense DC. (Chaihu) for Depression: Network Meta-Analysis and Network Pharmacology Prediction. Qiao-feng Li, et al. Front Pharmacol. 2022;13:773537. PMC9019785, F9
Pathway figure: Proprietary Medicines Containing Bupleurum chinense DC. (Chaihu) for Depression: Network Meta-Analysis and Network Pharmacology Prediction
